Compound: beta-Alanopine
KEGG compound C02207
Also called: N-(D-1-Carboxyethyl)-beta-alanine

Properties:
* Formula: C6H11NO4
* Exact mass: 161.0688
* Mol weight: 161.1558

Reactions:
* beta-Alanopine + NAD+ + H2O <=> beta-Alanine + Pyruvate + NADH + H+ (R00906, EC 1.5.1.26)

Cross-references:
* PubChem: 5275
* ChEBI: 15337 50531
* 3DMET: B00401
